A compound

[Properties]
Formula: C11H12O2
Exact mass: 176.0837
Mol weight: 176.21

[Reactions]
1-Methylnaphthalene + Oxygen + NADH + H+ <=> this compound + NAD+ (R06909, EC 1.14.12.12)
this compound + NAD+ <=> 1,2-Dihydroxy-8-methylnaphthalene + NADH + H+ (R06910, EC 1.3.1.29)

[Pathways]
Naphthalene degradation (map00626)
Microbial metabolism in diverse environments (map01120)
Degradation of aromatic compounds (map01220)

The compound described above: cis-1,2-Dihydroxy-1,2-dihydro-8-methylnaphthalene
KEGG compound C14083

[Cross-references]
CAS: 156757-20-9
PubChem: 854319
ChEBI: 23269
J-GLOBAL: J2.787.848B
